# Shikimate dehydrogenase (NADP(+)) (gene AROE, UniProt Q1JAN3, HMDBP12872); also called SDH

Organism: Streptococcus pyogenes MGAS2096
EC: 1.1.1.25
Specific function: Involved in the biosynthesis of the chorismate, which leads to the biosynthesis of aromatic amino acids. Catalyzes the reversible NADPH linked reduction of 3-dehydroshikimate (DHSA) to yield shikimate (SA).
Domains: Shikimate_dh_N (PF08501), SDH_C (PF18317)

## Associated metabolites
D-Erythrose

## Pathways
Biosynthesis of amino acids (map01230); Biosynthesis of secondary metabolites (map01110); chorismate biosynthesis; Phenylalanine, tyrosine and tryptophan biosynthesis (map00400)

## Gene Ontology
Biological process: cellular amino acid biosynthetic process; aromatic amino acid family biosynthetic process; chorismate biosynthetic process; shikimate metabolic process
Molecular function: NADP binding; shikimate 3-dehydrogenase (NADP+) activity

## References
PMID 16636287